(3R)-hydroxyhexadecanoyl-[ACP] (cpd43279) in ModelSEED biochemistry

Formed in:
- NADPH + H+ + 3-oxohexadecanoyl-acp <=> NADP + (3R)-hydroxyhexadecanoyl-[ACP] (rxn51457)
Consumed in:
- (3R)-hydroxyhexadecanoyl-[ACP] <=> H2O + (2E)-Hexadecenoyl-[acp] (rxn51458)